N-butyrylglycine
Homo sapiens, Comparative Toxicogenomics Database, MeSH C043029

Effects on cell and tissue processes:
- [Ribavirin affects amino acid metabolic process] which results in decreased abundance of N-butyrylglycine, in Lung, Cell Line, Tumor (PMID 36529159)
